# SLC20A2
Organism: Homo sapiens
Protein name: Sodium-dependent phosphate transporter 2

Ligands in cell-cell communication lists:
- Phosphate: listed by MEBOCOST; metabolite transporter; PMID 30721528